# PdxW - Alteromonadales

Organism: Alteromonadales
Source: RegPrecise 3
Regulator type: Transcription factor
Genomes: Pseudoalteromonas tunicata D2 (2 genes); Colwellia psychrerythraea 34H (2 genes)
Most common sites: TTTGGTCTA-(14)-ACTGGTTGT-(6)-TATACCAGA, TCTGGTCTA-(14)-TCTGGTTGT-(6)-TATACCAAA

Regulated gene orthologs, most conserved first:
- PF00583 (GCN5-related N-acetyltransferase domain): 2 of 2 genomes (PTD2_06329, CPS_3936)
- pdxO2 (Pyridoxamine 5'-phosphate oxidase-related, FMN-binding): 2 of 2 genomes (PTD2_06324, CPS_3937)

Biological process: Pyridoxine/pyridoxal homeostasis
Effector: Pyridoxal-5-phosphate
Regulator family: GntR/MocR
